Organism: Escherichia coli K-12 MG1655
EC: 2.5.1.154
General function: Involved in ATP binding
Specific function: Converts CNB12 to ADOB12

Metabolites:
Adenosine triphosphate; Adenosyl cobinamide; Adenosylcob(III)yrinic acid a,c-diamide; Adenosylcobalamin; Cob(I)alamin; Cob(I)yrinate a,c diamide; Cobinamide; Hydrogen ion; Triphosphate

Gene Ontology:
Function: adenyl nucleotide binding; adenyl ribonucleotide binding; ATP binding; binding; catalytic activity; cob(I)yrinic acid a,c-diamide adenosyltransferase activity; nucleoside binding; purine nucleoside binding; transferase activity; transferase activity, transferring alkyl or aryl (other than methyl) groups
Process: alcohol metabolic process; cobalamin biosynthetic process; ethanolamine and derivative metabolic process; ethanolamine metabolic process; metabolic process; nitrogen compound metabolic process; porphyrin biosynthetic process; porphyrin metabolic process; small molecule metabolic process; tetrapyrrole metabolic process

References:
PMID 9278503, PMID 16738553

Protein: Ethanolamine utilization cobalamin adenosyltransferase (eutT, b2459, UniProt P65643)